Category: Glycolysis / Gluconeogenesis
Organism: Homo sapiens
Source: KEGG-PC, pathway

Members (30):
1. A8K7J7, ACSS2, ADPGK, AKR1A1, ALDH3A1, ALDH3A2, ALDOC, B4DDQ8, B4DNK4, BPGM, DLAT, DLD, E9PCR7, FBP1, G6PC2, GALM, GAPDH, GCK, GPI, LDHAL6A, NME5, PCK2, PDHB, PFKP, PGK2, Q53Y25, Q6FHV6, Q6IRT1, Q8IUN7, TPI1